MNXR173849: farnesyl-diphosphate:protein-cysteine farnesyltransferase

Reaction: diphosphate + S-Farnesyl protein = (2E,6E)-farnesyl diphosphate + Protein-cysteine
Not balanced or not checked.
Compounds:
- diphosphate (MNXM11; chebi:33019), HO7P2, charge -3, SMILES [H]OP(=O)([O-])OP(=O)([O-])[O-]
- S-Farnesyl protein (MNXM732498; seedM:cpd21353)
- (2E,6E)-farnesyl diphosphate (MNXM1363833; chebi:175763), C15H25O7P2, charge -3, SMILES CC(C)=CCC/C(C)=C/CC/C(C)=C/COP(=O)([O-])OP(=O)([O-])[O-]
- Protein-cysteine (MNXM739089; seedM:cpd21352)
EC numbers: 2.5.1.58 (protein farnesyltransferase)

The same reaction in each source database:
- ModelSEED rxn16685 (farnesyl-diphosphate:protein-cysteine farnesyltransferase; R09844): Farnesyldiphosphate + Protein-cysteine = PPi + H+ + S-Farnesyl protein
